MNXR205931: reaction in the MetaNetX namespace

Reaction: cholesterol ester + 1-hexadecanoyl-sn-glycero-3-phosphoethanolamine = cholesterol + 1,2-distearoylphosphatidylethanolamine
Not balanced or not checked.
Compounds:
- cholesterol ester (MNXM1564118; vmhM:xolest2_hs), C28H45O2*, charge 0, SMILES [*]C(=O)O[C@H]1CC[C@@]2(C)C(=CC[C@H]3[C@@H]4CC[C@H]([C@H](C)CCCC(C)C)[C@@]4(C)CC[C@@H]32)C1
- 1-hexadecanoyl-sn-glycero-3-phosphoethanolamine (MNXM32511; chebi:73004), C21H44NO7P, charge 0, SMILES CCCCCCCCCCCCCCCC(=O)OC[C@@H](O)COP(=O)([O-])OCC[NH3+]
- cholesterol (MNXM726122; chebi:16113), C27H46O, charge 0, SMILES CC(C)CCC[C@@H](C)[C@H]1CC[C@H]2[C@@H]3CC=C4C[C@@H](O)CC[C@]4(C)[C@H]3CC[C@]12C
- 1,2-distearoylphosphatidylethanolamine (MNXM733922; chebi:47764), C41H82NO8P, charge 0, SMILES CCCCCCCCCCCCCCCCCC(=O)OCC(COP(=O)(O)OCCN)OC(=O)CCCCCCCCCCCCCCCCC

The same reaction in each source database:
- VMH LCAT54e: cholesterol + phosphatidylethanolamine => cholesterol ester + 1-Palmitoylglycerophosphoethanolamine
